Organism: Escherichia coli K-12 MG1655
EC: 1.14.99.46
General function: Involved in oxidoreductase activity, acting on paired donors, with incorporation or reduction of molecular oxygen
Specific function: Part of the rut operon, which is required for the utilization of pyrimidines as sole nitrogen source

Reactions
Thymine + Oxygen + FMNH => (Z)-2-methylureidoacrylate peracid + Flavin Mononucleotide + Hydrogen ion

Metabolites
(Z)-2-Methyl-ureidoacrylate peracid; Flavin Mononucleotide; FMNH; FMNH(2); FMNH2; Hydrogen ion; NAD; NADH; Oxygen; Peroxyaminoacrylate; Thymine; Uracil; Ureidoacrylate peracid; Water

References
PMID 9278503, PMID 16738553, PMID 16540542, PMID 8905232

Protein: Putative monooxygenase rutA (rutA, b1012, UniProt P75898); also called Pyrimidine utilization protein A